# MAPK3 (mitogen-activated protein kinase 3)

Organism: Homo sapiens
Source: CollecTRI2
Regulator class: candidate transcription cofactor
Content: signed links from curated resources and from text mining of abstracts (ExTRI2); counts in brackets are statements of an increase or a decrease

Activated targets (193):
- ABCA1: ExTRI2; PMID 23634230
- ABCB1 (ATP binding cassette subfamily B member 1): ExTRI2 (2 up, 0 down); PMID 35304760, 20406951
- ABCC8 (ATP binding cassette subfamily C member 8): ExTRI2; PMID 33788643
- ALPP: ExTRI2; PMID 35847630
- AREG: ExTRI2 (2 up, 0 down); PMID 27669890, 25884419
- ATF4: ExTRI2; PMID 29352505
- ATG5: ExTRI2; PMID 37256106
- ATG7: ExTRI2; PMID 37256106
- ATM: ExTRI2; PMID 20637859
- ATP6V0D2: ExTRI2; PMID 29626628
- ATR: ExTRI2; PMID 20840867
- BCL2: ExTRI2 (5 up, 2 down); PMID 12540563, 28606806, 17138646, 20406951, 19598250, 28121635, 18508827
- BCL2L1: ExTRI2 (2 up, 0 down); PMID 12652655, 12837294
- BDNF: ExTRI2 (5 up, 0 down); PMID 19598250, 32488040, 34967205, 28954602, 22280975
- BECN1: ExTRI2; PMID 37256106
- BGLAP: ExTRI2 (2 up, 1 down); PMID 15062557, 11813263, 24935539
- BIRC3: ExTRI2; PMID 18508827
- CASP3: ExTRI2; PMID 16839545
- CCL2 (C-C motif chemokine ligand 2): ExTRI2; PMID 11549724
- CCL20: ExTRI2 (3 up, 0 down); PMID 18052967, 21911466, 17977827
- CCL3: ExTRI2 (2 up, 0 down); PMID 21513726, 16849642
- CCL5: ExTRI2 (2 up, 0 down); PMID 15528202, 19121387
- CCN2: ExTRI2 (6 up, 0 down); PMID 27486656, 29161312, 15692059
- CCND1: ExTRI2 (6 up, 1 down); PMID 25017118, 12050114, 17145896, 10454739, 11123288, 36761830, 15222744, 17077316 and 1 more
- CD38: ExTRI2; PMID 32460411
- CD44: ExTRI2; PMID 22262639
- CDH5: ExTRI2; PMID 29239333
- CDK6: ExTRI2; PMID 21536647
- CDKN1A: ExTRI2 (6 up, 0 down); PMID 11592976, 11781135, 20512239, 11933076, 20406951, 14715082
- CDKN2B: ExTRI2; PMID 22461492
- CPT1B: ExTRI2; PMID 28302472
- CREB1: ExTRI2 (6 up, 0 down); PMID 28721437, 22932066, 15659802, 32488040, 15169786
- CREBBP: ExTRI2 (2 up, 0 down); PMID 9829969
- CSF2: ExTRI2; PMID 8400295, 34841721
- CXCL10: ExTRI2; PMID 17418381
- CXCL3: ExTRI2; PMID 21513726
- CXCL8: ExTRI2 (15 up, 1 down); PMID 21493783, 15235923, 19121387, 18953964, 19567187, 14575864, 9182566, 19608729 and 9 more
- CYP24A1: ExTRI2 (3 up, 0 down); PMID 12048211, 15836435, 19097033
- CYP2C18: ExTRI2; PMID 17682071
- DAZAP1: ExTRI2; PMID 16848763
- DEFB1: ExTRI2; PMID 24206194
- DEFB103B: ExTRI2; PMID 26417692
- DEFB4A: ExTRI2; PMID 24206194
- DIO3: ExTRI2; PMID 8090161
- DMP1: ExTRI2 (2 up, 0 down); PMID 21678127, 24935539
- DNAJB1P1: ExTRI2; PMID 19551156
- DSPP: ExTRI2; PMID 24935539
- DUSP1: ExTRI2; PMID 9500841
- DUSP6: ExTRI2; PMID 27500726
- ECE1: ExTRI2; PMID 11577023
- EGFR: ExTRI2 (3 up, 0 down); PMID 17902169, 11375998, 15584089
- EGR1: ExTRI2 (6 up, 0 down); PMID 11550093, 18446785, 16908043, 11530939, 23505557, 32522929, 30711252
- EIF4E: ExTRI2; PMID 9155017, 19574459
- ELK1: ExTRI2 (3 up, 0 down); PMID 8013639, 7889942, 14512164, 15916860, 21678415
- ENG: ExTRI2; PMID 32506200
- EPAS1: ExTRI2 (4 up, 0 down); PMID 11207433, 10559262, 29344173
- EPHB1: ExTRI2 (2 up, 0 down); PMID 9535424, 8764658, 11085983
- ESR1: ExTRI2 (2 up, 0 down); PMID 35205702, 14985328
- ETV1 (ETS variant transcription factor 1): ExTRI2 (2 up, 0 down); PMID 8657129
- FGF2: ExTRI2 (4 up, 0 down); PMID 21404021, 9895234
- FGFR1: ExTRI2; PMID 31013829
- FN1: ExTRI2; PMID 10666313
- FOS: ExTRI2 (9 up, 1 down); PMID 14512164, 8761947, 10567531, 9633828, 8548291, 26318418, 10100627, 9763522 and 3 more
- FOSL1: ExTRI2; PMID 17082637, 18096084
- FOXC1: ExTRI2; PMID 33522955
- FOXQ1: ExTRI2; PMID 36778115
- GADD45A: ExTRI2; PMID 20606042
- GADD45B: ExTRI2; PMID 20406951
- GCG: ExTRI2; PMID 28271030
- GDNF: ExTRI2 (3 up, 0 down); PMID 21767553, 19362079
- GSK3A: ExTRI2; PMID 35095838
- GSTK1: ExTRI2; PMID 11522656
- HBEGF: ExTRI2; PMID 11171084
- HDC: ExTRI2 (3 up, 1 down); PMID 9341140, 11557529, 16978663
- HIF1A: ExTRI2 (10 up, 1 down); PMID 19441100, 27994500, 17647269, 14567922, 10683440, 17699846, 14695184, 29352658 and 2 more
- HMGA2: ExTRI2; PMID 9312114
- HMOX1 (heme oxygenase 1): ExTRI2 (4 up, 1 down); PMID 19822148, 36027947, 18508827, 27103823, 10872747
- HSD3B1: ExTRI2; PMID 17215073
- HSPA7: ExTRI2; PMID 8940068
- HSPB1: ExTRI2 (5 up, 0 down); PMID 15062846, 11483406, 11834445
- HSPB2: ExTRI2 (6 up, 0 down); PMID 17949962, 15519494, 35619094, 11909638
- IBSP (integrin binding sialoprotein): ExTRI2; PMID 24935539
- ICAM1: ExTRI2 (3 up, 0 down); PMID 25116125, 24336934, 23861370
- ID3: ExTRI2; PMID 12087069
- IFNG: ExTRI2 (3 up, 0 down); PMID 28611474, 18174382, 38075560
- IL10: ExTRI2 (2 up, 1 down); PMID 27666012, 16670284, 12670872
- IL1A: ExTRI2; PMID 9452460
- IL1B: ExTRI2 (2 up, 0 down); PMID 20883667, 19021033
- IL2: ExTRI2 (4 up, 0 down); PMID 8400295, 8557975, 18423386, 38075560, 17418417
- IL23A: ExTRI2; PMID 33105944
- IL25: ExTRI2; PMID 28623940
- IL3: ExTRI2; PMID 8400295
- IL4: ExTRI2 (2 up, 0 down); PMID 21989417, 22262639
- IL5 (interleukin 5): ExTRI2; PMID 22262639
- IL6: ExTRI2 (16 up, 0 down); PMID 25442884, 37094446, 17413040, 22155101, 20372827, 18849299, 12889600, 22995520 and 9 more
- ITGB1: ExTRI2; PMID 23203064
- JUN: ExTRI2; PMID 28106280, 26318418, 8530360
- JUNB: ExTRI2 (2 up, 0 down); PMID 8108135, 22262639
- KIT: ExTRI2 (3 up, 0 down); PMID 21084381, 28438610
- KLF4: ExTRI2 (2 up, 0 down); PMID 32522929, 22307056
- KRT18: ExTRI2; PMID 11933076
- LAMTOR3: ExTRI2; PMID 28606806
- LDLR: ExTRI2; PMID 9624172
- LEPROT: ExTRI2; PMID 23940039
- LEPROTL1: ExTRI2; PMID 23940039
- MAPK1: ExTRI2 (3 up, 2 down); PMID 20883667, 35740027, 17418417, 21305249
- MAPK4: ExTRI2; PMID 24475167
- MBD2: ExTRI2; PMID 18621910
- MCL1 (MCL1 apoptosis regulator, BCL2 family member): ExTRI2; PMID 22262639
- MIDN: ExTRI2 (2 up, 0 down); PMID 35241633
- MIR221: ExTRI2; PMID 30107296
- MKNK1: ExTRI2; PMID 9155018
- MMP1: ExTRI2 (6 up, 0 down); PMID 12485435, 16453302, 19296301, 35095838, 9478967
- MMP13: ExTRI2 (2 up, 0 down); PMID 21305249, 17099730, 19296301, 9891015, 12687541
- MMP3: ExTRI2 (9 up, 0 down); PMID 31536594, 21305249, 27216977, 16778083, 25063530
- MMP7: ExTRI2; PMID 29558202
- MMP9: ExTRI2 (22 up, 0 down); PMID 9136992, 19554388, 18661553, 37658104, 15240011, 12165859, 18951930, 11698409 and 13 more
- MTOR (mechanistic target of rapamycin kinase): ExTRI2; PMID 18556508
- MUC1: ExTRI2 (2 up, 0 down); PMID 17575006
- MUC17: ExTRI2 (2 up, 0 down); PMID 25562511
- MUC5AC: ExTRI2 (10 up, 0 down); PMID 29644902, 29604272, 27595564, 29943626, 25562511, 19556605, 17237423
- MUC5B: ExTRI2 (7 up, 0 down); PMID 24792379, 28183201, 29604272, 23211593, 19556605
- MYC: ExTRI2 (3 up, 1 down); PMID 32482868, 35082402, 18679417, 9895234, 9155018, 26318418, 17081610
- MYCN (MYCN proto-oncogene, bHLH transcription factor): ExTRI2; PMID 12553057
- NCOR1: ExTRI2; PMID 34390859
- NCOR2 (nuclear receptor corepressor 2): ExTRI2; PMID 34390859
- NDRG1: ExTRI2; PMID 28181403
- NFE2L2: ExTRI2 (2 up, 0 down); PMID 36027947, 21734707
- NFKBIZ: ExTRI2; PMID 22059479
- NOLC1 (nucleolar and coiled-body phosphoprotein 1): ExTRI2; PMID 10386602
- NOS2: ExTRI2 (8 up, 2 down); PMID 20589721, 12062366, 22038823, 21660948, 8557638, 17056557, 16476053, 11360925
- NOS3: ExTRI2 (2 up, 0 down); PMID 16716148, 14570928
- NOTCH2: ExTRI2; PMID 23589286
- NPPA: ExTRI2; PMID 8626545
- OGT: ExTRI2; PMID 28642969
- PARP1: ExTRI2 (2 up, 0 down); PMID 16627622, 31396050
- PCNA: ExTRI2; PMID 9763522
- PDX1: ExTRI2; PMID 26695692
- PGF: ExTRI2 (2 up, 0 down); PMID 33599733, 27980400
- PGP: ExTRI2; PMID 22662203
- PIAS1: ExTRI2 (3 up, 0 down); PMID 22982248
- PLA2G4A: ExTRI2 (7 up, 0 down); PMID 21268080, 15368358, 15991247, 24673159, 10946309
- PLAU: ExTRI2 (7 up, 0 down); PMID 8761947, 17875740, 15491342, 25433194, 12907645, 17581316, 10454570
- PLAUR: ExTRI2 (6 up, 1 down); PMID 21304107, 14660675, 9191056, 11234878, 17970088, 22261521
- PMAIP1: ExTRI2 (2 up, 0 down); PMID 29352505, 23042098
- POMC: ExTRI2; PMID 33560661
- POSTN: ExTRI2; PMID 17485602
- PPARA: ExTRI2; PMID 28302472
- PPARGC1A (PPARG coactivator 1 alpha): ExTRI2 (2 up, 0 down); PMID 22767158, 35063533
- PPP3CA: ExTRI2; PMID 33228785
- PRDM1: ExTRI2; PMID 21505187
- PRDX1: ExTRI2; PMID 11796722
- PRKCA: ExTRI2 (2 up, 0 down); PMID 9645686
- PRNP (prion protein (Kanno blood group)): ExTRI2 (3 up, 0 down); PMID 22453173, 21586567
- PTGS1: ExTRI2; PMID 24352469
- PTGS2: ExTRI2 (25 up, 0 down); PMID 29867151, 10809726, 11234900, 9830045, 16935468, 20121928, 26238650, 10652293 and 12 more
- PTK2 (protein tyrosine kinase 2): ExTRI2 (2 up, 0 down); PMID 30473629, 21914806, 19584305
- PTX3: ExTRI2; PMID 23401658
- PXN: ExTRI2; PMID 20011539
- RHOXF1: ExTRI2; PMID 17297472
- RPS6KA1: ExTRI2 (2 up, 0 down); PMID 9155018, 8939914, 12618428
- RPS6KA3: ExTRI2; PMID 26473154, 28013489, 8939914
- RPS6KA4: ExTRI2; PMID 9792677
- RPS6KA5: ExTRI2; PMID 25193242, 28721437
- RUNX2: ExTRI2 (3 up, 0 down); PMID 19664780, 34004069, 26975768, 22072425
- SCD: ExTRI2; PMID 16207839
- SCNN1A: ExTRI2; PMID 31659629
- SELE: ExTRI2; PMID 24336934
- SERPINE1: ExTRI2 (3 up, 0 down); PMID 21799402, 19288028, 11423472
- SLC9A1 (solute carrier family 9 member A1): ExTRI2 (2 up, 0 down); PMID 8995258
- SOD1: ExTRI2; PMID 12626552
- SOX9: ExTRI2, SIGNOR (4 up, 0 down); PMID 20457810, 25159139, 20806356
- SPHK1: ExTRI2 (3 up, 0 down); PMID 20804754
- SPP1: ExTRI2 (5 up, 0 down); PMID 11716472, 19664780, 11679406, 17413042
- SPRY2: ExTRI2 (2 up, 0 down); PMID 27698061, 27226339, 25303175
- STAR: ExTRI2 (2 up, 0 down); PMID 17215073, 15539557
- STAT3: ExTRI2; PMID 28801966, 14551213
- SULT1A1: GOA; PMID 24136195
- SULT1A3: GOA; PMID 24136195
- TCL1A: ExTRI2; PMID 17297472
- TGFB1: ExTRI2; PMID 15879099
- TH: ExTRI2 (2 up, 0 down); PMID 15749808, 29239333, 8764658, 1347949
- TIMP1: ExTRI2; PMID 15728522
- TIMP3: ExTRI2 (4 up, 0 down); PMID 28230313, 19909407
- TNC: ExTRI2; PMID 9914156
- TNF: ExTRI2 (14 up, 0 down); PMID 17466955, 10850941, 18048358, 16431125, 9698517, 18164590, 25684183, 10417144 and 7 more
- TNFRSF11B: ExTRI2 (7 up, 0 down); PMID 26744072, 37094446, 25234201, 26365271, 28849144, 26935864
- TSLP: ExTRI2; PMID 17977827
- TYRO3: ExTRI2; PMID 28438610
- UCP1: ExTRI2; PMID 35063533
- VCAM1: ExTRI2; PMID 16288471
- VEGFA (vascular endothelial growth factor A): ExTRI2 (33 up, 0 down); PMID 21404021, 28716167, 21472217, 20682710, 16673205, 22294055, 21491471, 18996357 and 16 more
- ZC3H12A: ExTRI2; PMID 23551903

Repressed targets (59):
- ACACA (acetyl-CoA carboxylase alpha): ExTRI2; PMID 28302472
- ACAN (aggrecan): ExTRI2 (1 up, 1 down); PMID 28230313, 18950289, 21305249, 30813547
- ACE2 (angiotensin converting enzyme 2): ExTRI2; PMID 18849338
- AKT1 (AKT serine/threonine kinase 1): ExTRI2 (2 up, 3 down); PMID 18556508, 35216969, 24098385, 28866332
- APOA1 (apolipoprotein A1): ExTRI2; PMID 16475830
- ATF3 (activating transcription factor 3): ExTRI2; PMID 21514952
- ATG12 (autophagy related 12): ExTRI2; PMID 28933585
- BAX (BCL2 associated X, apoptosis regulator): ExTRI2 (1 up, 1 down); PMID 9888502, 28121635
- BCL2L11 (BCL2 like 11): ExTRI2 (0 up, 5 down); PMID 28990465, 22262639, 17067554, 17618288, 19788418
- BMP4 (bone morphogenetic protein 4): ExTRI2; PMID 20223923
- CAV1 (caveolin 1): ExTRI2 (0 up, 2 down); PMID 10542274
- CD86 (CD86 molecule): ExTRI2; PMID 20186879
- CDH1 (cadherin 1): ExTRI2 (0 up, 3 down); PMID 24717580, 19787807, 30473629, 29300111
- CDKN1B (cyclin dependent kinase inhibitor 1B): ExTRI2 (1 up, 3 down); PMID 16847309, 15539557, 10516095, 11418594
- CEBPA (CCAAT enhancer binding protein alpha): ExTRI2; PMID 21725048
- CIRBP (cold inducible RNA binding protein): ExTRI2; PMID 23001445
- CLDN1 (claudin 1): ExTRI2; PMID 18204077
- COL2A1 (collagen type II alpha 1 chain): ExTRI2; PMID 18950289
- CSTA (cystatin A): ExTRI2; PMID 11451947
- DCTN6 (dynactin subunit 6): ExTRI2; PMID 28990465, 9067571
- DDIT3 (DNA damage inducible transcript 3): ExTRI2 (1 up, 1 down); PMID 17615236, 20606042
- DIO2 (iodothyronine deiodinase 2): ExTRI2; PMID 8090449
- E2F1 (E2F transcription factor 1): ExTRI2; PMID 35082402
- ERBB2 (erb-b2 receptor tyrosine kinase 2): ExTRI2; PMID 32495860
- EXOC4 (exocyst complex component 4): ExTRI2; PMID 37215091
- FASN (fatty acid synthase): ExTRI2 (1 up, 1 down); PMID 17539658, 28302472
- GAST (gastrin): ExTRI2 (1 up, 1 down); PMID 29379775, 21509655
- GDE1 (glycerophosphodiester phosphodiesterase 1): ExTRI2; PMID 27157613
- GJB2 (gap junction protein beta 2): ExTRI2; PMID 34729379
- GNRH1 (gonadotropin releasing hormone 1): ExTRI2 (1 up, 1 down); PMID 19635757, 22156655
- HOXA2 (homeobox A2): ExTRI2; PMID 16221728
- HSF1 (heat shock transcription factor 1): ExTRI2 (0 up, 3 down); PMID 7585624, 12917326, 11463862, 17273789
- HSPA1B (heat shock protein family A (Hsp70) member 1B): ExTRI2; PMID 7585624
- HSPA4 (heat shock protein family A (Hsp70) member 4): ExTRI2 (1 up, 1 down); PMID 19551156, 15130437, 7585624
- IFT88 (intraflagellar transport 88): ExTRI2; PMID 33728725
- IHH (Indian hedgehog signaling molecule): ExTRI2; PMID 32626917
- IL13 (interleukin 13): ExTRI2; PMID 25976462
- IRS1 (insulin receptor substrate 1): ExTRI2; PMID 21805474
- ITPR1 (inositol 1,4,5-trisphosphate receptor type 1): ExTRI2; PMID 29538523
- KLF2 (KLF transcription factor 2): ExTRI2 (0 up, 2 down); PMID 17114421
- LEP (leptin): ExTRI2; PMID 29372612
- LEPR (leptin receptor): ExTRI2; PMID 37217565
- MIR4253 (microRNA 4253): ExTRI2; PMID 35845581
- MYLK (myosin light chain kinase): ExTRI2; PMID 27564600, 12532105
- NANOG (Nanog homeobox): ExTRI2; PMID 24793005
- PDGFB (platelet derived growth factor subunit B): ExTRI2; PMID 10753966
- PNPLA2 (patatin like domain 2, triacylglycerol lipase): ExTRI2; PMID 16705060
- PRKDC (protein kinase, DNA-activated, catalytic subunit): ExTRI2; PMID 23098854
- PTGES (prostaglandin E synthase): ExTRI2; PMID 20682710, 30214544
- RPS6KA2 (ribosomal protein S6 kinase A2): ExTRI2; PMID 35082402, 8939914
- SLC11A2 (solute carrier family 11 member 2): ExTRI2; PMID 38141840
- SLC12A2 (solute carrier family 12 member 2): ExTRI2; PMID 37390823
- SOCS3 (suppressor of cytokine signaling 3): ExTRI2; PMID 22155101
- SP7 (Sp7 transcription factor): ExTRI2; PMID 16410254
- TAGLN (transgelin): ExTRI2; PMID 35845581
- TFF3 (trefoil factor 3): ExTRI2; PMID 10220499
- TP53 (tumor protein p53): ExTRI2; PMID 10602521, 15592521
- TPP1 (tripeptidyl peptidase 1): ExTRI2; PMID 29408933
- YAP1 (Yes1 associated transcriptional regulator): ExTRI2; PMID 31848326

Targets with no sign in the literature, given a positive sign by the database's default rules (55):
- GRIN3A (glutamate ionotropic receptor NMDA type subunit 3A): ExTRI2; PMID 27840953
- ADAM17 (ADAM metallopeptidase domain 17): ExTRI2; PMID 18187448
- GFAP (glial fibrillary acidic protein): ExTRI2; PMID 16575885
- CSF1R (colony stimulating factor 1 receptor): ExTRI2; PMID 22303456
- CLDN4 (claudin 4): ExTRI2; PMID 25948584
- SNRPB (small nuclear ribonucleoprotein polypeptides B and B1): ExTRI2; PMID 35082402
- NES (nestin): ExTRI2; PMID 19117051
- GDF15 (growth differentiation factor 15): ExTRI2; PMID 31612114
- APOB (apolipoprotein B): ExTRI2; PMID 9346911
- TYR (tyrosinase): ExTRI2; PMID 7592642, 16419042
- AQP2 (aquaporin 2): ExTRI2; PMID 29357435
- MBP (myelin basic protein): ExTRI2; PMID 8383965, 1658005, 26466330
- SULT4A1 (sulfotransferase family 4A member 1): ExTRI2; PMID 20920535
- ADIPOQ (adiponectin, C1Q and collagen domain containing): ExTRI2; PMID 31842670
- ARRB1 (arrestin beta 1): ExTRI2; PMID 12186555
- TTR (transthyretin): ExTRI2; PMID 26763940
- DDX4 (DEAD-box helicase 4): ExTRI2; PMID 32293787
- APP (amyloid beta precursor protein): ExTRI2; PMID 21336821
- CDH6 (cadherin 6): ExTRI2; PMID 22875867
- FGF10 (fibroblast growth factor 10): ExTRI2; PMID 22719891
- PAX7 (paired box 7): ExTRI2; PMID 37833800
- CTSK (cathepsin K): ExTRI2; PMID 22624050
- KCNJ10 (potassium inwardly rectifying channel subfamily J member 10): ExTRI2; PMID 36479906
- UBC (ubiquitin C): ExTRI2; PMID 29352658
- OTX2 (orthodenticle homeobox 2): ExTRI2; PMID 20657788
- CXCR4 (C-X-C motif chemokine receptor 4): ExTRI2; PMID 23856244
- CHKA (choline kinase alpha): ExTRI2; PMID 25017118
- HNF4A (hepatocyte nuclear factor 4 alpha): ExTRI2; PMID 25303175, 27226339
- STAT4 (signal transducer and activator of transcription 4): ExTRI2; PMID 10820390
- NFATC1 (nuclear factor of activated T cells 1): ExTRI2; PMID 26620761
- MAPT (microtubule associated protein tau): ExTRI2; PMID 27840953
- CCR5 (C-C motif chemokine receptor 5): ExTRI2; PMID 26324779
- PKLR (pyruvate kinase L/R): ExTRI2; PMID 11181519
- SREBF1 (sterol regulatory element binding transcription factor 1): ExTRI2; PMID 9712704
- HSD11B2 (hydroxysteroid 11-beta dehydrogenase 2): ExTRI2; PMID 26645329
- IFI44 (interferon induced protein 44): ExTRI2; PMID 9628824
- GRK3 (G protein-coupled receptor kinase 3): ExTRI2; PMID 17255468
- MYH11 (myosin heavy chain 11): ExTRI2; PMID 36075234
- PDGFRA (platelet derived growth factor receptor alpha): ExTRI2; PMID 25884589
- ALDH1L1 (aldehyde dehydrogenase 1 family member L1): ExTRI2; PMID 28149504
- FURIN (furin, paired basic amino acid cleaving enzyme): ExTRI2; PMID 28484053
- SLC25A5 (solute carrier family 25 member 5): ExTRI2; PMID 35082402
- MAPK14 (mitogen-activated protein kinase 14): ExTRI2; PMID 15229102
- HSPB8 (heat shock protein family B (small) member 8): ExTRI2; PMID 21526341
- LGR6 (leucine rich repeat containing G protein-coupled receptor 6): ExTRI2; PMID 28987003
- ETS1 (ETS proto-oncogene 1, transcription factor): ExTRI2; PMID 11172606
- PEPD (peptidase D): ExTRI2; PMID 15661571
- SCN10A (sodium voltage-gated channel alpha subunit 10): ExTRI2; PMID 16850455
- CLDN11 (claudin 11): ExTRI2; PMID 34338433
- BACE1 (beta-secretase 1): ExTRI2; PMID 21336821
- ANXA10 (annexin A10): ExTRI2; PMID 31585123
- MAPK8 (mitogen-activated protein kinase 8): ExTRI2; PMID 28106280
- S100A4 (S100 calcium binding protein A4): ExTRI2; PMID 12517790
- TOP2B (DNA topoisomerase II beta): ExTRI2; PMID 38097570
- FGF1 (fibroblast growth factor 1): ExTRI2; PMID 35011683
